AI-2 transport system permease protein
KEGG ortholog K10556
Symbol: lsrC

[Pathways]
* ABC transporters (map02010)
* Quorum sensing (map02024)

[Functional classification]
* KEGG Orthology (KO) > Brite Hierarchies > Protein families: signaling and cellular processes > Transporters
* Transporters > ABC transporters, prokaryotic type > Saccharide, polyol, and lipid transporters > AI-2 transporter

[Genes in model organisms]
* Escherichia coli K-12 MG1655: lsrC

[Cross-references]
* COG: COG1172
* TC: 3.A.1.2.8

[References]
* Schneider E. ABC transporters catalyzing carbohydrate uptake. Res Microbiol 152:303-10 (2001) doi:10.1016/S0923-2508(01)01201-3
* Taga ME et al. The LuxS-dependent autoinducer AI-2 controls the expression of an ABC transporter that functions in AI-2 uptake in Salmonella typhimurium. Mol Microbiol 42:777-93 (2001) doi:10.1046/j.1365-2958.2001.02669.x
